Enzyme: PPP2R5B
Organism: Homo sapiens
Modification: phosphorylation
Protein name: Serine/threonine-protein phosphatase 2A 56 kDa regulatory subunit beta isoform

Substrates and sites (the sources may list a subunit or partner of the modifying enzyme):
AKT1: Thr308 [SIGNOR; PMID 16495456]
BCL2: Ser70 [SIGNOR; PMID 18845789]
CASP3: Ser150 [SIGNOR; PMID 15569672]
KIF20A: Ser878 [SIGNOR; PMID 27939310]